Brca1: innate immunity interactions
Curated in InnateDB. Organism: Mus musculus.

Brca1 interacts with Chek1 (physical association). anti tag coimmunoprecipitation, epithelial cell, embryonic kidney cell line, PMID 24356582